Reaction: H2O + beta-Alanyl-L-arginine <-> beta-Alanine + Arginine (SABIO-RK)

Rattus norvegicus: cytosol nonspecific dipeptidase (EC 3.4.13.18).
  - beta-Alanyl-L-arginine + H2O => beta-Alanine + Arginine; rate law Michaelis-Menten; pH 8.8, 37 °C; concentration(beta-Alanyl-L-arginine) 1e-05 to 0.03 M, Km(beta-Alanyl-L-arginine) 0.002 M, concentration(Mn2+) 0.00012 M